PR:000002997
Mus musculus, iPTMnet

Note: the organism is that of the substrates

Substrates (phosphorylation sites) (1):
- Aatk (apoptosis-associated tyrosine kinase): Y25 (PRO); Y46 (PRO); PMID 18691334
